TBC1D2: innate immunity interactions
Curated in InnateDB. Organism: Homo sapiens.

EGR1 interacts with TBC1D2 (physical association; TBC1D2 dna). chromatin immunoprecipitation assay, monocyte, peripheral blood, PMID 19374776